Pathway figure: InterferonA Negatively Regulates the Expression of Endothelial Nitric Oxide Synthase and Nitric Oxide Production: Implications for SLE
Paper: Interferon-α Negatively Regulates the Expression of Endothelial Nitric Oxide Synthase and Nitric Oxide Production: Implications for SLE. Joy Jones Buie, et al. J Immunol. ;199(6):1979-1988. PMC5587385, F7
Automatic matches of the figure's words to Homo sapiens gene names (unchecked): VCAM1, ICAM1, IRS1

Caption: IFN-α stimulation in HUVECs leads to enhanced NF-kB signaling and upregulation of miR-155. MiR-155 may be, in part responsible for IFN-α mediated eNOS mRNA destabilization leading to reduced protein expression. IFN-α elicits an immune response through suppression of NO and subsequent increases in MCP-1, ICAM-1 and VCAM-1. It is well established that insulin activates eNOS through the PI3K/Akt pathway leading to phosphorylation of eNOS at the Serine 1177 site and subsequent increases in NO production. However, in the presence of IFN-α, enhanced NO production is lost. This suggest that IFN-α may induce insulin resistance in HUVECs.
